An enzyme

## Reaction
- ATP + D-xylulose = ADP + D-xylulose 5-phosphate

## Reactions in KEGG
- ATP + D-Xylulose <=> ADP + D-Xylulose 5-phosphate (R01639)

## Substrates
- ATP; D-xylulose

## Products
- ADP; D-xylulose 5-phosphate

## Pathways
- Pentose and glucuronate interconversions (map00040)
- Metabolic pathways (map01100)

This enzyme is xylulokinase.
EC 2.7.1.17
Class: Transferases > Transferring phosphorus-containing groups > Phosphotransferases with an alcohol group as acceptor
Systematic name: ATP:D-xylulose 5-phosphotransferase
Also called: xylulokinase (phosphorylating); D-xylulokinase

## Orthologs
- xylulokinase (xylB, XYLB, K00854): human XYLB; budding yeast XKS1; Arabidopsis XK-2; E. coli xylB

## History
- EC 2.7.1.17 created 1961

## References
- HICKMAN J and ASHWELL G. Purification and properties of D-xylulokinase in liver. J Biol Chem 232:737-48 (1958) PMID:13549459
- Simpson FJ. D-Xylulokinase. Methods Enzymol 9:454-458 (1966)
- Slein MW. Xylose isomerase from Pasteurella pestis, strain A-1122. J Am Chem Soc 77:1663-1667 (1955)
- STUMPF PK and HORECKER BL. The role of xylulose 5-phosphate in xylose metabolism of Lactobacillus pentosus. J Biol Chem 218:753-68 (1956) PMID:13295228
